xanthone
Rattus norvegicus, Comparative Toxicogenomics Database, MeSH C009689

Interactions in context:
- xanthone inhibits the reaction [Isoproterenol results in decreased activity of ACE2 protein] (PMID 36414029)
- xanthone inhibits the reaction [[Isoproterenol results in decreased activity of ACE2 protein] which results in decreased abundance of angiotensin I (1-7)] (PMID 36414029)
- xanthone inhibits the reaction [LEP protein results in increased activity of ACE2 protein] (PMID 25205467)
- xanthone inhibits the reaction [LEP protein results in increased expression of ACE2] (PMID 25205467)
- xanthone inhibits the reaction [Isoproterenol results in increased expression of ACTA2 protein] (PMID 36414029)
- xanthone inhibits the reaction [Isoproterenol results in increased expression of AGT protein] (PMID 36414029)
- xanthone inhibits the reaction [Isoproterenol results in increased expression of IL6 protein] (PMID 36414029)
- xanthone inhibits the reaction [Isoproterenol results in increased expression of MIR122 mRNA] (PMID 36414029)
- xanthone inhibits the reaction [Isoproterenol results in decreased expression of PRKAA2 mRNA] (PMID 36414029)
- xanthone inhibits the reaction [Isoproterenol results in decreased expression of SIRT6 mRNA] (PMID 36414029)
- xanthone inhibits the reaction [Isoproterenol results in increased expression of TNNI3 protein] (PMID 36414029)

Effects on cell and tissue processes:
- xanthone inhibits the reaction [[Isoproterenol results in increased detection of oxidative stress] which results in decreased abundance of Glutathione], in Heart (PMID 36414029)
- xanthone inhibits the reaction [[Isoproterenol results in increased detection of oxidative stress] which results in increased abundance of Malondialdehyde], in Heart (PMID 36414029)
- xanthone inhibits the reaction [LEP protein results in increased endothelial cell activation] (PMID 25205467)
- xanthone affects regulation of blood pressure (PMID 25205467)
